Reaction: hexadecanoate (MNXM108) + 1,2-Diacyl-sn-glycerol (1,2-di-(9Z)-octadecenoyl, 18:1(9Z)/18:1(9Z)) (MNXM145565) = Triacylglycerol (18:1(9Z)/18:1(9Z)/16:0) (MNXM728558) + H2O (WATER)
Not balanced or not checked.
Compounds:
- hexadecanoate (MNXM108; chebi:7896), C16H31O2, charge -1, SMILES CCCCCCCCCCCCCCCC(=O)[O-]
- 1,2-Diacyl-sn-glycerol (1,2-di-(9Z)-octadecenoyl, 18:1(9Z)/18:1(9Z)) (MNXM145565; biggM:12dgr1819Z1819Z)
- Triacylglycerol (18:1(9Z)/18:1(9Z)/16:0) (MNXM728558; seedM:cpd30599)
- H2O (WATER; mnx:WATER), H2O, charge 0, SMILES [H]O[H]

The same reaction in each source database:
- ModelSEED: H2O + Triacylglycerol (18:1(9Z)/18:1(9Z)/16:0) = H+ + Palmitate + 1,2-Diacyl-sn-glycerol (1,2-di-(9Z)-octadecenoyl, 18:1(9Z)/18:1(9Z))

Names: triacylglycerol acylhydrolase (18:1(9Z)/18:1(9Z)/16:0); R_TAGAH1819Z1819Z160

Source identifiers: ModelSEED rxn35129
MetaNetX MNXR180857
